Demethylcitalopram <=> Didemethylcitalopram
KEGG reaction R08345

## Equation
Demethylcitalopram <=> Didemethylcitalopram

## Compounds
- Demethylcitalopram (C16608, C19H19FN2O)
- Didemethylcitalopram (C16609, C18H17FN2O)

## Substrate-product pairs
- Demethylcitalopram / Didemethylcitalopram (RC00060)

## Pathways
- Drug metabolism - cytochrome P450 (map00982)

## Enzymes
- unspecific monooxygenase (EC 1.14.14.1)

## Orthologs
- cytochrome P450 family 2 subfamily D6 (CYP2D6, K17712): human 107987478, CYP2D6, CYP2D7

## Comment
- CYP2D6: N-demethylation
- incomplete reaction
